Caption: Metabolic pathway model, which contains glycolysis, the TCA cycle and some biosynthetic pathways. Labeled pathways are: a) serine synthesis, b) cysteine synthesis, c) glycine synthesis, d) alanine synthesis, e) the pentose phosphate pathway, f) aspartate synthesis, g) glutamate synthesis, h) proline synthesis, i) glutamine synthesis, j) glutamine degradation, k) citrate synthase, l) phosphoenolpyruvate carboxykinase, and m) malic enzyme. Active and inactive pathways are indicated with arrows and X’s, respectively.
Paper: Active and Inactive Metabolic Pathways in Tumor Spheroids: Determination by GC-MS. Michael Hunnewell, et al. Biotechnol Prog. ;26(3):789-796. PMC4972351, F6
Pathway figure: Metabolic pathway model, which contains glycolysis, the TCA cycle and some biosynthetic pathways
